IMP4 (SGD:S000005019)
Organism: Saccharomyces cerevisiae S288C
Type: Gene Ontology causal activity model

Annotated activities:
- IMP4 has RNA folding chaperone [PMID 15489263]
- IMP4 acts in ribosomal small subunit biogenesis [PMID 23980203]
- IMP4 acts in rRNA processing [PMID 23980203]
- IMP4 has rRNA primary transcript binding [PMID 11864606]
- IMP4 has single-stranded telomeric DNA binding [PMID 17803460]
- IMP4 has snoRNA binding [PMID 15489263]
Other statements:
- IMP4 (part of 90S preribosome) [PMID 12150911]
- IMP4 (part of Mpp10 complex) [PMID 17515605]
- IMP4 (part of small-subunit processome) [PMID 12068309]